Detoxification mechanism (path a) and biosynthetic pathway of MSH (path b)
PMC2749902
